ARHGAP24: innate immunity interactions
Curated in InnateDB. Organism: Homo sapiens.

- APP physically associates with ARHGAP24 (physical association). protein array, PMID 21832049